SynGO synapse annotation of Gnb5
Organism: Mus musculus
Type: Gene Ontology causal activity model
Rationale: Fig.5: "Subcellular localization of RGS7, Gβ5 and R7BP in PCs" - "Immunoreactivity for RGS7 and Gβ5 showed virtually the same subcellular localization in PCs (Figures 5A,B,D,E). Immunoparticles for both proteins were primarily detected postsynaptically in dendritic shafts and dendritic spines of PCs (83.5% of RGS7; n = 4.417; and 82.8% of Gβ5; n = 2.253), with low labeling detected in presynaptic terminals and axons (16.5% of RGS7; n = 871; and 17.2% of Gβ5; n = 469; Figures 5A,B,D,E). Postsynaptically, labeling for RGS7 and Gβ5 was found primarily along the plasma membrane (28.9% of RGS7; n = 1.536; and 27.3% of Gβ5; n = 747) but also associated with the endoplasmic reticulum (ER) cisterna of dendritic shafts and spine apparatus (54.6% of RGS7; n = 2.899; and 55.5% of Gβ5; n = 1.516; Figures 5A,B,D,E). RGS7 and Gβ5 were observed primarily at extrasynaptic and perisynaptic positions in dendritic spines establishing synaptic contact with parallel fiber AT (Figures 5A,B,D,E).". Experimental description: - "Six adults (P60) C57BL/6 mice obtained from the Animal House Facility, School of Medicine, University of Castilla-La Mancha, were used in this study"

Annotated activities:
1. activity of Gnb5 [electron microscopy, immunodetection assay: PMID 27965545]
   occurs in: presynapse (part of cerebellum) [PMID 27965545]

Gene products: Gnb5